# peptidase D
Class: enzyme
Family: M24: Methionyl aminopeptidase
Genes: human PEPD; mouse Pepd; rat Pepd

Ligands:
1. phosphoenolpyruvic acid (inhibitor, inhibition; pKi 9.5-9.6; pig)